# PTD2_03046 regulon

Organism: Pseudoalteromonas tunicata D2
Source: RegPrecise 3
Regulator type: Transcription factor
Size: 2 genes in 2 operons
Method: comparative genomics reconstruction; positions are relative to the first gene's start codon

Regulated operons:
Operon PF01810
  Sites: AATTGTCAT-(1)-AGTACAATA at -111 (score 8); AATTGTATG-(0)-CGTACAATT at -26 (score 8.2)
  PF01810 (PTD2_03041): Transporter, LysE family
Operon PTD2_03046
  Site: AATTGTACG-(0)-CATACAATT at -49 (score 8.2)
  PTD2_03046: Transcriptional regulator, GntR family

Biological process: Metabolite transport
Regulator family: GntR/MocR
Regulator locus tag: PTD2_03046
Regulog: PTD2_03046 - Alteromonadales
